6-chloro-3,5-diaminopyrazine-3-carboxamide
Xenopus laevis, Comparative Toxicogenomics Database, MeSH C058206

6-chloro-3,5-diaminopyrazine-3-carboxamide results in decreased expression of protein:
- PRKCA (PMID 12225976)
